# ELMO2
Type: protein
Organism: Homo sapiens
Identifier: Q96JJ3
Protein name: Engulfment and cell motility protein 2

Curated causal relations that act on it:
- AUTS2 (Autism susceptibility gene 2 protein) up-regulates the activity of ELMO2 by binding.
  Evidence (PMID 25533347; Mus musculus, N1E-115 cell): Mutations in the Autism susceptibility candidate 2 gene (AUTS2), whose protein is believed to act in neuronal cell nuclei, have been associated with multiple psychiatric illnesses, including autism spectrum disorders, intellectual disability, and schizophrenia. Here we show that cytoplasmic AUTS2 is involved in the regulation of the cytoskeleton and neural development. AUTS2 activates Rac1 to induce lamellipodia but downregulates Cdc42 to suppress filopodia. Our loss-of-function and rescue experiments show that a cytoplasmic AUTS2-Rac1 pathway is involved in cortical neuronal migration and neuritogenesis in the developing brain. These results suggest that FL-AUTS2 can activate Rac1 via interaction with P-Rex1 and the Elmo2/Dock180 complex to regulate actin dynamics in N1E-115 cells.